Organism: Homo sapiens

Steps, following the curated links (steps without a link are placed after those that make their inputs):

Reaction 1: S1PR1 binds S1PR1 agonists
Sphingosine-1-phosphate (S1P) is a bioactive sphingolipid that regulates a diverse range of physiological processes such as lymphocyte trafficking, cardiac function, vascular development, and inflammation. S1P receptor 1 (S1PR1) agonists possess immunomodulatory/immunosuppresant actions. The S1PR1 agonists fingolimod (FTY720) (Chun & Hartung 2010), siponimod (BAF312) (Pan et al. 2013, Glaenzel et al. 2018) and ozanimod (Scott et al, 2016) are effective immunology modulators which are widely used in the treatment of multiple sclerosis.
Fingolimod is being investigated in the management of inflammation caused by COVID-19 (Phase 2 study NCT04280588).
Inputs: S1PR1 agonists [extracellular region] + S1PR1 [plasma membrane]
Outputs: S1PR1:S1PR1 agonists [plasma membrane]
Where:
  S1PR1 agonists = any of BAF312, FTY720, ozanimod
  BAF312 = siponimod [Guide to Pharmacology:9289]
  FTY720 = fingolimod [Guide to Pharmacology:2407]
  ozanimod = ozanimod [Guide to Pharmacology:8709]
  S1PR1:S1PR1 agonists = complex of S1PR1 agonists, S1PR1
PMID: 26990079, 20061941, 24900670, 29735753
Next: step 2

Reaction 2: S1PR1 bind S1P
The human gene EDG1 encodes S1PR1 which binds sphingosine 1-phosphate (S1P), a second messenger implicated in cell survival, cell migration, and inflammation (Hla & Maciag 1990). S1PR1 seems to couple with Gi proteins (Lee et al. 1996).
Inputs: C18-S1P [extracellular region] + S1PR1 [plasma membrane]
Outputs: S1PR1:S1P [plasma membrane]
Activators (+): S1PR1:S1PR1 agonists [plasma membrane]
Where:
  C18-S1P = sphingosine 1-phosphate(1-)
  S1PR1:S1P = complex of C18-S1P, S1PR1
PMID: 8878560, 10617617, 8626678, 2160972, 10488065, 10753843, 10799507, 12427546
Follows, from another pathway: SPNS2,MFSD2B transport S1P from cytosol to extracellular region

Reaction 3: LRPP4(LRPP1-3,5) hydrolyse LPA
Human plasticity-related genes (PRGs, lipid phosphate phosphatase-related proteins LPPRs) comprise 5 members expressed in the CNS. They are membrane-spanning enzymes thought to mediate the extracellular concentration and signal transduction of lipid phosphate esters such as lysophosphatidic acid (LPA) and spingosine-1 phosphate (S1P) by hydrolysing their phosphate groups. LPPR4 has been shown to act as an ecto-enzyme in axon growth and regenerative sprouting by mediating LPA levels (Brauer et al. 2003). The activity of the other LPPR members has yet to be defined (Strauss & Brauer 2013).
Inputs: LPA + H2O
Outputs: 1,2-DAG + Pi
Takes place in: extracellular region
Enzyme or catalyst: LPPR4(LPPR1-3,5) [plasma membrane], phosphatidate phosphatase activity (EC 3.1.3.4)
Where:
  LPA = 1-octadec-9-enoylglycero-3-phosphate
  1,2-DAG = 1,2-diacyl-sn-glycerol
  LPPR4(LPPR1-3,5) = any of LPPR4 (PLPPR4), LPPR1 (PLPPR1), LPPR2 (PLPPR2), LPPR3 (PLPPR3), LPPR5 (PLPPR5)
PMID: 23388400, 12730698

Reaction 4: LPA-binding receptors bind LPA
The LPA-binding EDG receptors all bind to the ligand lysophosphatidic acid (LPA), a phospholipid derivative that acts as a potent signaling molecule.
EDG2 is a human gene encoding a GPCR, LPA1 (as this receptor binds LPA) (An S et al, 1997). Downstream effects such as inhibition of adenylyl cyclase are mediated by binding to Gi proteins (An S et al, 1998).
EDG4 is a human gene which encodes the GPCR known as LPA2 (An S et al, 1998). This protein contributes towards Ca2+ mobilization, a critical cellular response to LPA in cells, through association with Gi and Gq proteins (An S et al, 1998).
EDG7 encodes the GPCR LPA3. This receptor binds LPA and mediates LPA-evoked calcium mobilization. This receptor couples predominantly to Gq/11 alpha proteins (Im DS et al, 2000).
Inputs: LPA [extracellular region] + LPAR1,2,3,5 [plasma membrane]
Outputs: LPAR1,2,3,5:LPA [plasma membrane]
Where:
  LPAR1,2,3,5 = any of LPAR1, LPAR2, LPAR3, LPAR5
  LPAR1,2,3,5:LPA = complex of LPA, LPAR1,2,3,5
PMID: 9525886, 10488122, 19366702, 9070858, 9804623, 10727522

Reaction 5: S1PR2-5 bind S1P
Five EDG-encoded receptors can all bind sphingolipid-1-phosphate (S1P), a second messenger implicated in cell survival, cell migration, and inflammation. The five genes encoding the receptors are EDG1, 3, 5, 6 and 8.
EDG5 encodes the GPCR known as S1PR2 (An S et al, 2000). This protein participates in S1P-induced cell proliferation, survival, and transcriptional activation, effects mediated by coupling to Gi and Gq proteins (Windh RT et al, 1999).
EDG3 encodes a GPCR known as S1PR3 (Yamaguchi F et al, 1996). This protein contributes to the regulation of angiogenesis and vascular endothelial cell function. These effects are mediated by coupling with Gi, Gq/11 and G12/13 proteins (Windh RT et al, 1999).
EDG6 encodes the GPCR known as S1PR4 (Graler MH et al, 1998). This EDG receptor gene is intronless and is specifically expressed in the lymphoid tissue. It's actions are mediated by coupling with Gi/o proteins to inhibit adenylyl cyclase (Van Brocklyn JR et al, 2000).
EDG8 encodes the GPCR known as S1PR5 (Kothapalli R et al, 2002). Its actions are mediated by coupling with Gi/o proteins to inhibit adenylyl cyclase (Im DS et al, 2000).
EDG1 which encodes S1PR1 is annotated in a separte reaction to allow therapeutic interaction.
Inputs: C18-S1P [extracellular region] + S1PR2-5 [plasma membrane]
Outputs: S1PR2-5:S1P [plasma membrane]
Where:
  S1PR2-5 = any of S1PR2, S1PR3, S1PR4, S1PR5
  S1PR2-5:S1P = complex of C18-S1P, S1PR2-5
PMID: 8878560, 10617617, 8626678, 2160972, 10488065, 10753843, 10799507, 12427546

Members (14): LPAR1, LPAR2, LPAR3, LPAR5, PLPPR1, PLPPR2, PLPPR3, PLPPR4, PLPPR5, S1PR1, S1PR2, S1PR3, S1PR4, S1PR5

Name of the pathway: Lysosphingolipid and LPA receptors
Reactome R-HSA-419408

Part of: Class A/1 (Rhodopsin-like receptors)

The Lysophospholipid receptor (LPLR) group are members of the G protein-coupled receptor family of integral membrane proteins that are important for lipid signaling. In humans there are eight LPL receptors, each encoded by a separate gene (these genes also sometimes referred to as "Edg" or endothelial differentiation gene). The ligands for LPLRs are the lysophospholipid extracellular signaling molecules, lysophosphatidic acid (LPA) and sphingosine 1-phosphate (S1P). The primary effects are inhibition of adenylyl cyclase and release of calcium from the endoplasmic reticulum, as well as secondary effects of preventing apoptosis and increasing cell proliferation (Contos JJ et al, 2000; An S et al, 1998; Fukushima N and Chun J, 2001).
PMID: 11093753, 9893266, 11324705